Organism: Brevibacillus brevis (strain 47 / JCM 6285 / NBRC 100599)

Sub-pathway: S-adenosylmethioninamine from S-adenosyl-L-methionine
Step 1 of 1: S-adenosylmethionine decarboxylase proenzyme, gene speD (BBR47_08050), UniProt C0Z4Q5, EC 4.1.1.50
  S-adenosyl-L-methionine + H(+) = S-adenosyl 3-(methylsulfanyl)propylamine + CO2 [RHEA:15981]
  Cofactors: pyruvate
  Function: Catalyzes the decarboxylation of S-adenosylmethionine to S-adenosylmethioninamine (dcAdoMet), the propylamine donor required for the synthesis of the polyamines spermine and spermidine from the diamine putrescine.
  Evidence for the pathway: by sequence model
Step 1 of 1: S-adenosylmethionine decarboxylase proenzyme, gene speH (BBR47_38870), UniProt C0ZGF5, EC 4.1.1.50
  S-adenosyl-L-methionine + H(+) = S-adenosyl 3-(methylsulfanyl)propylamine + CO2 [RHEA:15981]
  Cofactors: pyruvate
  Function: Catalyzes the decarboxylation of S-adenosylmethionine to S-adenosylmethioninamine (dcAdoMet), the propylamine donor required for the synthesis of the polyamines spermine and spermidine from the diamine putrescine.
  Evidence for the pathway: by sequence model

Pathway: S-adenosylmethioninamine biosynthesis (amine and polyamine biosynthesis) in Brevibacillus brevis (strain 47 / JCM 6285 / NBRC 100599).
